OR1D4 (Homo sapiens): relations recorded in Comparative Toxicogenomics Database

OR1D4 is affected by Resveratrol [PMID 23557933]; aflatoxin B1 [PMID 27153756]; cadmium atom [PMID 35301059]; clothianidin [PMID 31626844].